Organism: Escherichia coli K-12 MG1655
Source: ECMDB

Proteins
ATP synthase epsilon chain (atpC, b3731, P0A6E6); ATP synthase gamma chain (atpG, b3733, P0ABA6); ATP synthase subunit a (atpB, b3738, P0AB98); ATP synthase subunit alpha (atpA, b3734, P0ABB0); ATP synthase subunit b (atpF, b3736, P0ABA0); ATP synthase subunit beta (atpD, b3732, P0ABB4); ATP synthase subunit c (atpE, b3737, P68699); ATP synthase subunit delta (atpH, b3735, P0ABA4); Adenylate kinase (adk, b0474, P69441); Adenylosuccinate lyase (purB, b1131, P0AB89); Adenylosuccinate synthetase (purA, b4177, P0A7D4); Amidophosphoribosyltransferase (purF, b2312, P0AG16); Anaerobic ribonucleoside-triphosphate reductase (nrdD, b4238, P28903); Bifunctional purine biosynthesis protein purH (purH, b4006, P15639); Cob(I)yrinic acid a,c-diamide adenosyltransferase (btuR, b1270, P0A9H5); GMP synthase [glutamine-hydrolyzing] (guaA, b2507, P04079); Guanylate kinase (gmk, b3648, P60546); Inosine-5'-monophosphate dehydrogenase (guaB, b2508, P0ADG7); Nucleoside diphosphate kinase (ndk, b2518, P0A763); Phosphoribosylamine--glycine ligase (purD, b4005, P15640); Phosphoribosylaminoimidazole carboxylase ATPase subunit (purK, b0522, P09029); Phosphoribosylaminoimidazole carboxylase catalytic subunit (purE, b0523, P0AG18); Phosphoribosylaminoimidazole-succinocarboxamide synthase (purC, b2476, P0A7D7); Phosphoribosylformylglycinamidine cyclo-ligase (purM, b2499, P08178); Phosphoribosylformylglycinamidine synthase (purL, b2557, P15254); Phosphoribosylglycinamide formyltransferase 2 (purT, b1849, P33221); Ribonucleoside-diphosphate reductase 1 subunit beta (nrdB, b2235, P69924); Ribonucleoside-diphosphate reductase 2 subunit alpha (nrdE, b2675, P39452); Ribonucleoside-diphosphate reductase 2 subunit beta (nrdF, b2676, P37146)

Metabolites
2-(Formamido)-N1-(5-phospho-D-ribosyl)acetamidine; 5'-Phosphoribosyl-N-formylglycineamide; 5-Amino-1-(5-phospho-D-ribosyl)imidazole-4-carboxylate; 5-Aminoimidazole ribonucleotide; 5-Phosphoribosyl-5-carboxyaminoimidazole; 5-Phosphoribosylamine; ADP; AICAR; Adenosine monophosphate; Adenosine triphosphate; Adenylsuccinic acid; Coenzyme A; FAICAR; Formic acid; Fumaric acid; Glycine; Guanosine diphosphate; Guanosine monophosphate; Guanosine triphosphate; Hydrogen carbonate; Hydrogen ion; Inosinic acid; Itaconic acid; L-Aspartic acid; L-Glutamate; L-Glutamine; Magnesium; N1-(5-phospho-β-D-ribosyl)glycinamide; N10-Formyl-THF; NAD; NADH; Phosphate; Phosphoribosyl pyrophosphate; Potassium; SAICAR; Thymidine 5'-triphosphate; Triphosphate; Water; Xanthylic acid; dADP; dATP; dGDP; dGTP; tetrahydropteroyl mono-L-glutamate; vitamin B12

Reactions of these enzymes among the pathway's metabolites
1. Adenosine diphosphate + Phosphate + 4 Hydrogen ion + ADP <=> Water + 3 Hydrogen ion + Adenosine triphosphate; enzyme: ATP synthase epsilon chain (atpC), ATP synthase gamma chain (atpG), ATP synthase subunit a (atpB), ATP synthase subunit alpha (atpA), ATP synthase subunit b (atpF), ATP synthase subunit beta (atpD), ATP synthase subunit c (atpE), ATP synthase subunit delta (atpH)
2. Adenosine diphosphate + Phosphate + 4 Hydrogen Ion <=> Water + 3 Hydrogen Ion + Adenosine triphosphate; enzyme: ATP synthase epsilon chain (atpC), ATP synthase gamma chain (atpG), ATP synthase subunit a (atpB), ATP synthase subunit alpha (atpA), ATP synthase subunit b (atpF), ATP synthase subunit beta (atpD), ATP synthase subunit c (atpE), ATP synthase subunit delta (atpH)
3. Adenosine monophosphate => Adenosine triphosphate + Adenosine diphosphate + ADP; enzyme: Adenylate kinase (adk)
4. Adenosine monophosphate => Adenosine triphosphate + Adenosine diphosphate; enzyme: Adenylate kinase (adk)
5. Guanosine diphosphate + Adenosine triphosphate => Adenosine diphosphate + Guanosine triphosphate; enzyme: Nucleoside diphosphate kinase (ndk)
6. Adenosine triphosphate + dGDP <=> ADP + dGTP (R01857; PMID 21988831); enzyme: Adenylate kinase (adk), Nucleoside diphosphate kinase (ndk)
7. Adenosine triphosphate + dADP <=> ADP + dATP (R01137; PMID 21988831); enzyme: Adenylate kinase (adk), Nucleoside diphosphate kinase (ndk)
8. FAICAR <=> Inosinic acid + Water (PW_R003422); enzyme: Bifunctional purine biosynthesis protein purH (purH)
9. Guanosine triphosphate + Inosinic acid + L-Aspartic acid => Guanosine diphosphate + Phosphate + Adenylsuccinic acid; enzyme: Adenylosuccinate synthetase (purA)
10. Adenylsuccinic acid => Fumaric acid + Adenosine monophosphate; enzyme: Adenylosuccinate lyase (purB)
11. Inosinic acid + NAD + Water => NADH + Hydrogen Ion + Xanthylic acid; enzyme: Inosine-5'-monophosphate dehydrogenase (guaB)
12. Guanosine monophosphate + Adenosine triphosphate => Adenosine diphosphate + Guanosine diphosphate; enzyme: Guanylate kinase (gmk)
13. dGDP + Adenosine triphosphate => Adenosine diphosphate + dGTP + ADP; enzyme: Nucleoside diphosphate kinase (ndk)
14. dADP + Adenosine triphosphate => Adenosine diphosphate + dATP + ADP; enzyme: Nucleoside diphosphate kinase (ndk)
15. dGDP + Adenosine triphosphate => Adenosine diphosphate + dGTP; enzyme: Nucleoside diphosphate kinase (ndk)
16. dADP + Adenosine triphosphate => Adenosine diphosphate + dATP; enzyme: Nucleoside diphosphate kinase (ndk)
17. 5-Phosphoribosylamine + Glycine + Adenosine triphosphate => N1-(5-phospho-β-D-ribosyl)glycinamide + Phosphate + Adenosine diphosphate + Hydrogen ion + ADP; enzyme: Phosphoribosylamine--glycine ligase (purD)
18. 5-Phosphoribosylamine + Glycine + Adenosine triphosphate => N1-(5-phospho-β-D-ribosyl)glycinamide + Phosphate + Adenosine diphosphate + Hydrogen Ion; enzyme: Phosphoribosylamine--glycine ligase (purD)
19. 2-(Formamido)-N1-(5-phospho-D-ribosyl)acetamidine + Adenosine triphosphate => 5-Aminoimidazole ribonucleotide + Phosphate + Adenosine diphosphate + Hydrogen Ion; enzyme: Phosphoribosylformylglycinamidine cyclo-ligase (purM)
20. 5-Aminoimidazole ribonucleotide + Hydrogen carbonate + Adenosine triphosphate => 5-Phosphoribosyl-5-carboxyaminoimidazole + Adenosine diphosphate + Phosphate + Hydrogen Ion; enzyme: Phosphoribosylaminoimidazole carboxylase ATPase subunit (purK)
21. 5-Phosphoribosyl-5-carboxyaminoimidazole => 5-amino-1-(5-phospho-D-ribosyl)imidazole-4-carboxylate; enzyme: Phosphoribosylaminoimidazole carboxylase catalytic subunit (purE)
22. 5-Amino-1-(5-phospho-D-ribosyl)imidazole-4-carboxylate + L-Aspartic acid + Adenosine triphosphate => SAICAR + Phosphate + Adenosine diphosphate + Hydrogen ion + ADP; enzyme: Phosphoribosylaminoimidazole-succinocarboxamide synthase (purC)
23. SAICAR <=> Fumaric acid + AICAR (R04559); enzyme: Adenylosuccinate lyase (purB)
24. 5-amino-1-(5-phospho-D-ribosyl)imidazole-4-carboxylate + L-Aspartic acid + Adenosine triphosphate => SAICAR + Phosphate + Adenosine diphosphate + Hydrogen Ion; enzyme: Phosphoribosylaminoimidazole-succinocarboxamide synthase (purC)

Pathway: purine nucleotides de novo biosynthesis 2 (PW002033)